Simon2019 - NIK-dependent p100 processing into p52, Mass Action, SBML 2v4 (BioModels BIOMD0000000868)

Organism: Homo sapiens
Publication: PMID 31048505, doi:10.1073/pnas.1816000116

This model represents NIK-dependent p100 processing into p52 with mass action kinetics. While this model shows identical dose-response to the Michaelis-Menten representation, when IkBd degradation is included the dose-response is no longer monotonic in mass action models due to substrate complex competition.

Compartments: compartment (size 1)

Species
- p100t: initial 2.5; fixed; Ensembl ENSG00000077150
- p100: initial 0; UniProt Q00653 NFKB2
- p52: initial 0; UniProt Q00653 NFKB2
- NIK: initial 10; UniProt Q99558 MAP3K14
- p100:NIK: symbol p100_NIK; initial 0; UniProt Q99558 MAP3K14; UniProt Q00653 NFKB2

Reactions
1. p100 mRNA Expressions: p100t => p100
   rate = compartment * k1 * p100t
   with k1 = 0.2
   NCIT:C18888
2. p100 processing: p100:NIK => p52 + NIK
   rate = compartment * k1 * p100_NIK
   with k1 = 0.05
   GO:0006397
3. p52 degradation: p52 => (nothing)
   rate = compartment * k1 * p52
   with k1 = 0.00038
   NCIT:C61559
4. p100 degradation: p100 => (nothing)
   rate = compartment * k1 * p100
   with k1 = 0.00038
   NCIT:C61559
5. p100 NIK binding: p100 + NIK <=> p100:NIK
   rate = compartment * (k1 * p100 * NIK - k2 * p100_NIK)
   with k1 = 0.005, k2 = 0.00024
   GO:0003729

Rules and equations
- p52_uM = p52 / 1000